MNXR154263: Acyl-COA: diacylglycerol acyltransferase (20:5(5Z,8Z,11Z,14Z,17Z)/20:5(5Z,8Z,11Z,14Z,17Z)/16:4(6Z,9Z,12Z,15Z))

Reaction: 1,2-Diacyl-sn-glycerol(20:5(5Z,8Z,11Z,14Z,17Z)/20:5(5Z,8Z,11Z,14Z,17Z)) (MNXM1091561) + (6Z,9Z,12Z,15Z)-hexadecatetraenoyl-CoA (C16:4) (MNXM1093117) = Triacylglycerol (20:5(5Z,8Z,11Z,14Z,17Z)/20:5(5Z,8Z,11Z,14Z,17Z)/16:4(6Z,9Z,12Z,15Z)) (MNXM1094228) + CoA (MNXM727276)
Not balanced or not checked.

The same reaction in each source database:
- BiGG ACOADAGAT_EPA_EPA_HDTTE_c (Acyl-COA: diacylglycerol acyltransferase (20:5(5Z,8Z,11Z,14Z,17Z)/20:5(5Z,8Z,11Z,14Z,17Z)/16:4(6Z,9Z,12Z,15Z))): Coenzyme A + Triacylglycerol (20:5(5Z,8Z,11Z,14Z,17Z)/20:5(5Z,8Z,11Z,14Z,17Z)/16:4(6Z,9Z,12Z,15Z)) = 1,2-Diacyl-sn-glycerol(20:5(5Z,8Z,11Z,14Z,17Z)/20:5(5Z,8Z,11Z,14Z,17Z)) + (6Z,9Z,12Z,15Z)-hexadecatetraenoyl-CoA (C16:4)
